tumor suppressor p53-binding protein 1
KEGG ortholog K20915
Symbol: TP53BP1, P202

Pathways:
Homologous recombination (map03440)
NOD-like receptor signaling pathway (map04621)

Genes in model organisms:
Homo sapiens (human): TP53BP1
Mus musculus (house mouse): Trp53bp1
Caenorhabditis elegans (nematode): hsr-9
Rattus norvegicus (rat): Tp53bp1
Danio rerio (zebrafish): tp53bp1

Cross-references:
GO: 0002039

References:
Iwabuchi K et al. Stimulation of p53-mediated transcriptional activation by the p53-binding proteins, 53BP1 and 53BP2. J Biol Chem 273:26061-8 (1998) PMID:9748285
